Type: protein
Organism: Homo sapiens

Curated causal relations that act on it:
1. RFX complex (complex: RFXAP, RFXANK, RFX5) increases the expression of [this protein] by transcriptional regulation (indirect).
  Evidence (PMID 11258423; in vitro): The RFX complex is comprised of three proteins – RFX5, RFXB, and RFXAP – all of which are required for expression of MHCII genes In our current studies, we have utilized electrophoretic mobility shift assays to characterize the DNA binding of the RFX5(1–330)2•RFXAP•RFXB complex to the proximal regulatory region from the HLA-DRα gene to gain insight into the DNA binding properties of the RFX complex

Regulated entity: HLA-DPA1
Identifier: P20036
Protein name: HLA class II histocompatibility antigen, DP alpha 1 chain